Transport systems of one family in the Transporter Classification Database (α-Type Channels).

Voltage-gated bovine epithelial Cl- channel protein (Ca2+-activated), bEClC. In rats, two possible paralogues (rbCLCA1 and A2) are expressed in the CNS and peripheral organs (Yoon et al., 2006). CLCA1 may play a role in inflammatory airway diseases (Sala-Rabanal et al. 2015). It is called the von Willebrand factor type A, the DUF1973 protein.
  Example: EClC of Bos taurus (NP_001070824) [Mammals]
  Substrates: chloride
  Protein: P54281 - Calcium-activated chloride channel regulator 1 - Bos taurus (Bovine) - 2 TMS - Membrane / Multi-pass membrane protein
  PMIDs: 8537359

Ca2+-activated Cl- channel-2, CaCC-2 Mammals CaCC-2 of Homo sapiens
  Substrates: chloride
  Protein: CLCA4 (Q14CN2) - Calcium-activated chloride channel regulator 4 - Homo sapiens (Human) - 1 TMS - Cell membrane / Single-pass membrane protein
  PMIDs: 10437792, 12975309, 16710414, 15489334, 15490240, 16012037, 16740002, 18254958

The Ca-activated chloride channel-6 (Lee et al., 2011).
  Example: Ca-CLC-6 of Xenopus laevis (F7IYU6) [Animals]
  Substrates: chloride
  Protein: clca4.L (F7IYU6) - Calcium activated chloride channel - Xenopus laevis (African clawed frog) - 2 TMS

Calcium-activated chloride channel regulator family member 3 (Calcium-activated chloride channel family member 3) (hCLCA3)AnimalsCLCA3P of Homo sapiens
  Substrates: chloride
  Protein: Q9Y6N3 - Calcium-activated chloride channel regulator family member 3 - Homo sapiens (Human) - 1 TMS - Secreted
  PMIDs: 10095065

Putative lipoprotein of 1054 aas and 1-3 TMSs.
  Example: Putative lipoprotein of Leptospira biflexa [Spirochaetes]
  Protein: B0SAN7 - Hypothetical lipoprotein - Leptospira biflexa serovar Patoc (strain Patoc 1 / Ames)

Ca+2-activated Cl- channel, or Chloride Channel Accessory 1 (CLCA1 or CACC1), of 914 aas. CLCA1 may play a role in inflammatory airway diseases (Sala-Rabanal et al. 2015). It is thought to play a role in Cl- secretion in the intestine (A. Quach, personal communication). Airway mucus hypersecretion is a clinical feature of a number of childhood diseases, including asthma and bronchitis-associated conditions (Rogers 2003). Clca1-deficient (Clca1(-/-)) mice displayed compromised mucus layer integrity, reduced neutrophil infiltration, and gut microbiota dysbiosis. CLCA1 and ZG16 are lowly expressed in colorectal cancer (CRC), and they could be prognostic biomarkers for the malignant progression of CRC (Zhang et al. 2025).
  Example: CLCA1 of Homo sapiens
  Substrates: chloride
  Protein: CLCA1 (A8K7I4) - Calcium-activated chloride channel regulator 1 - Homo sapiens (Human) - 1 TMS - Secreted
  Structures: 6PYO, 6PYX

xCLCA3; xCLCA2 of 942 aas and 7 TMSs. xCLCA3 contains a predicted signal sequence, multiple sites of N-linked glycosylation, N-myristoylation, PKA, PKC, and casein kinase II phosphorylation sites, five putative hydrophobic segments, and the HExxH metalloprotease motif. Additionally, the transmembrane prediction server yielded a preserved N-terminal CLCA domain and a von Willebrand factor type A domain with one transmembrane domain in the C-terminal region (Lee and Jeong 2016). xCLCA3 is expressed in a number of tissues, with strong expression in the brain, colon, small intestine, lung, kidney, and spleen, and poor expression in the heart and liver. xCLCA3 may be a candidate CLCA family member as well as a metalloprotease, rather than just an ion channel accessory protein.
  Example: xCLCA3 of Xenopus laevis (African clawed frog)
  Substrates: chloride
  Protein: clca1.2.L (F7IYU5) - Calcium activated chloride channel - Xenopus laevis (African clawed frog) - 1 TMS

VWFA domain-containing protein, CLCA1 of 935 aas and 2 TMSs, N- and C-terminal, and possibly one that is centrally located. The galline CLCA1 displays close genetic distances to mammalian clusters 1, 3 and 4 (Bartenschlager et al. 2022).
  Example: CLCA1 of Gallus gallus (Chicken)
  Substrates: chloride
  Protein: F1P490 - VWFA domain-containing protein - Gallus gallus (Chicken) - 2 TMS

VWFA domain-containing protein, CLCA2, chloride-transporting anion channel, regulated by calcium ions, of 1005 aas and 2 TMSs, one N-terminal and one C-terminal (Bartenschlager et al. 2022).
  Example: CLCA2 of Gallus gallus (Chicken)
  Substrates: chloride, chloride, anion
  Protein: XP_040533254.1 - calcium-activated chloride channel regulator 2 - Gallus gallus - 2 TMS

Calcium-activated chloride channel, CLCA2 regulator-2 of 943 aas and 2 TMSs, N- and C-terminal. CLCA2 overexpression suppresses epithelial-to-mesenchymal transition in cervical cancer cells through inactivation of ERK/JNK/p38-MAPK signaling pathways (Xin et al. 2022). Transport of CLCA2 to the nucleus by extracellular vesicles controls keratinocyte survival and migration (Seltmann et al. 2024).
  Example: CLCA2 of Homo sapiens
  Substrates: chloride
  Protein: CLCA2 (Q9UQC9) - Calcium-activated chloride channel regulator 2 - Homo sapiens (Human) - 2 TMS - Secreted

Hypothetical protein, HP
  Example: HP of Oryza sativa (B8AFH9) [Plants]
  Protein: B8AFH9 - Putative uncharacterized protein - Oryza sativa subsp. indica (Rice)
  PMIDs: 15685292

Sll0103
  Example: Sll0103 of Synechocystis (Q55874) [Bacteria]
  Protein: sll0103 (Q55874) - Uncharacterized protein sll0103 - Synechocystis sp. (strain ATCC 27184 / PCC 6803 / Kazusa)
  PMIDs: 8590279, 8905231

The YfbK/CaClC homologue of 575aas and 0 TMSs. YfbK has amyloidogenic regions due to asparagine- and glutamine-rich regions which is a common feature of many known amyloid proteins. This correlates with detergent-induced denaturation resistance (Antonets et al. 2016).
  Example: YfbK of E. coli (P76481) [Bacteria]
  Substrates: chloride
  Protein: yfbK (P76481) - Uncharacterized protein YfbK - Escherichia coli (strain K12)
  PMIDs: 9278503, 16738553

Von Willebrand factor type A domain protein of 536 aas and 1 N-terminal TM
  Example: Von Willebrand factor of Tuwongella immobilis
  Protein: VIP05124.1 - von Willebrand factor type A domain protein OS=Bacteroides fragilis str. S24L26 GN=M133_3428 PE=4 SV=1: vWF_A: VWA_2: DUF3520 - Tuwongella immobilis - 1 TMS

Von Willebrand factor type A protein, vWFA. (905 aas; 2 N-terminal and 1 C-terminal TMSs)
  Example: vWFA of Chloroflexus aurantiacus (A9WIT9) [Bacteria]
  Protein: A9WIT9 - von Willebrand factor type A - Chloroflexus aurantiacus (strain ATCC 29366 / DSM 635 / J-10-fl) - 3 TMS

Bacterial homologue, BatB, of mammalian Ca-CLC channels (N- and C-terminal TMSs)
  Example: BatB of Myxococcus fulvus (F8CM01) [Bacteria]
  Protein: F8CM01 - BatB protein - Myxococcus fulvus (strain ATCC BAA-855 / HW-1) - 1 TMS
  PMIDs: 21868801

von Willebrand factor type A domain protein, BabT, of 340 aas and 3 TMSs, N- and C-terminal as well as at residue 60.
  Example: von Willebrand factor type A of Hoylesella ovalis
  Protein: E7RS17 - von Willebrand factor type A domain protein - Hoylesella oralis ATCC 33269 - 5 TMS

von Willebrand factor type A of 346 aas and 3 TMSs, N- and C-terninal and at ~ residue 60.
  Example: von Willebrand factor of Chloroherpeton thalassium
  Protein: B3QY78 - von Willebrand factor type A - Chloroherpeton thalassium (strain ATCC 35110 / GB-78) - 3 TMS

Putative glutamine amidotransferase domain-containing protein of 252 aas and 2-3 TMSs.
  Example: Gln amidotransferase domain protein of E. coli [Proteobacteria]
  Protein: A1ACJ3 - Uncharacterized protein - Escherichia coli O1:K1 / APEC - 3 TMS

Name of this entry: The Epithelial Chloride Channel (E-ClC) Family (TC 1.A.13).